EC 2.1.1.89: tetrahydrocolumbamine 2-O-methyltransferase (BRENDA)
Reaction: S-adenosyl-L-methionine + 5,8,13,13a-tetrahydrocolumbamine = S-adenosyl-L-homocysteine + tetrahydropalmatine
Class: Transferases > Transferring one-carbon groups > Methyltransferases
Synonyms: CoOMT, methyltransferase, tetrahydrocolumbamine, tetrahydrocolumbamine methyltransferase, tetrahydrocolumbamine O-methyltransferase, tetrahydrocolumbamine OMT
KEGG pathways: Biosynthesis of secondary metabolites; Isoquinoline alkaloid biosynthesis
MetaCyc pathways: palmatine biosynthesis

Protein:
- Berberis aggregata, no activity in Glaucium flavum [Beecher 1984, Chang 2015]
- Q8H9A8; Coptis japonica [Chang 2015]

Natural substrates and products:
- S-adenosyl-L-methionine + (R,S)-5,8,13,13a-tetrahydrocolumbamine => S-adenosyl-L-homocysteine + (R,S)-tetrahydropalmatine; Coptis japonica [Chang 2015]
- S-adenosyl-L-methionine + tetrahydrocolumbamine -> S-adenosyl-L-homocysteine + tetrahydropalmatine (enzyme is involved in the biosynthesis of berberine alkaloids); Berberis aggregata [Beecher 1984]

Substrates and products:
- S-adenosyl-L-methionine + tetrahydrocolumbamine -> S-adenosyl-L-homocysteine + tetrahydropalmatine (no activity with tetrahydrojatrorhizine, tetrahydropalmatrubine, columbamine, jatrorrhizine and palmatrubine); Berberis aggregata [Beecher 1984]

Source tissue:
- callus; Berberis aggregata [Beecher 1984]

Temperature optimum:
- 30 °C (assay at); Berberis aggregata [Beecher 1984]

Names used:
- CoOMT; Coptis japonica [Chang 2015]
- tetrahydrocolumbamine O-methyltransferase; Coptis japonica [Chang 2015]
- tetrahydrocolumbamine OMT; Coptis japonica [Chang 2015]

References:
[Beecher 1984] Beecher, C.W.W.; Kelleher, W.J. enzymatic study of the late stages of protoberberine alkaloid biosynthesis (1984), Tetrahedron Lett., 25, 4595-4598.
[Chang 2015] Chang, L.; Hagel, J.M.; Facchini, P.J. Isolation and characterization of O-methyltransferases involved in the biosynthesis of glaucine in Glaucium flavum (2015), Plant Physiol., 169, 1127-1140.